Parasite encoded proteins associated with the membrane of infected erythrocytes

Organism: Plasmodium falciparum 3D7
Source: Malaria Parasite Metabolic Pathways (MPMP)

Roles in the map and the genes that fill them:
- PF3D7_1033200
- PF3D7_0532100
- PF3D7_0631200
- PF3D7_0413700: lysine decarboxylase-like protein, putative
- PF3D7_0103900: parasite-infected erythrocyte surface protein
- PF3D7_0310400
- PF3D7_0501200
- PF3D7_1464600: serine/threonine protein phosphatase uis2, putative
- PF3D7_0113900: Plasmodium exported protein (hyp8)
- PF3D7_0731300: Plasmodium exported protein (PHISTb), unknown function
- PF3D7_0702500: Plasmodium exported protein, unknown function
- PF3D7_0501000: Plasmodium exported protein, unknown function
- PF3D7_0506900: rhomboid protease ROM4
- PF3D7_1252100: rhoptry neck protein 3
- PF3D7_1320000: rhoptry protein 2, putative golgi protein 1
- PF3D7_0935900: ring-exported protein 1
- PF3D7_0936000
- PF3D7_1436300
- PF3D7_0830500: tryptophan/threonine-rich antigen sporozoite and liver stage tryptophan-rich protein, putative
- PF3D7_1119400: ubiquitin-protein ligase, putative
- PF3D7_1346300
- PF3D7_1347500: DNA/RNA-binding protein Alba 4
- PF3D7_0814200: DNA/RNA-binding protein Alba 1
- PF3D7_0322900
- PF3D7_0309600: 60S acidic ribosomal protein P2
- PF3D7_1027800: 60S ribosomal protein L3
- PF3D7_0507100: 60S ribosomal protein L4
- PF3D7_1424100: 60S ribosomal protein L5, putative
- PF3D7_1424400: 60S ribosomal protein L7-3, putative
- PF3D7_1142600: 60S ribosomal protein L35ae, putative
- PF3D7_1130200: 60S ribosomal protein P0
- PF3D7_0827900: protein disulfide isomerase
- PF3D7_1357000: elongation factor 1-alpha
- PF3D7_1468700
- PF3D7_1471100: exported protein 2
- PF3D7_1016300: glycophorin binding protein
- PF3D7_0501100: co-chaperone j domain protein jdp
- PF3D7_0818900: PfHsp70-1
- PF3D7_0917900: PfHsp70-2
- PF3D7_1134000: PfHsp70-3
- PF3D7_0708400: heat shock protein 90
- PF3D7_1105000
- PF3D7_0930300: merozoite surface protein 1
- PF3D7_0424600: plasmodium exported protein (phistb)
- PF3D7_1201000: Plasmodium exported protein (PHISTb), unknown function
- PF3D7_0801000: Plasmodium exported protein PHISTc
- PF3D7_1011800: PRE-binding protein
- PF3D7_0207600: serine repeat antigen 5
- PF3D7_0702400: small exported membrane protein 1

Category: Physiology > Protein Export
